SGPL1 (Homo sapiens): relations recorded in PathBank
Pathway Commons derived these pairs by rule from the database's reactions. Any PMIDs belong to those reactions, and may not test the pair.

SGPL1 catalyses a step that precedes the step catalysed by PCYT2 [PMID 9083101, 11018465, 18558101, 18583706, 30090628, 30635364].